PDPK1: innate immunity interactions
Curated in InnateDB. Organism: Homo sapiens.

- ARG1 physically associates with PDPK1 (physical association). anti tag coimmunoprecipitation, epithelial cell, embryonic kidney cell line, PMID 20562859